Fbxw11 (MGI:MGI:2144023)
Organism: Mus musculus
Type: Gene Ontology causal activity model

Other statements:
- Fbxw11 (contributes to ubiquitin protein ligase activity) [PMID 11896578]